Vanillic Acid
Homo sapiens, Comparative Toxicogenomics Database, MeSH D014641

Vanillic Acid results in decreased expression of mRNA:
- MIR122 (PMID 24165878)

Vanillic Acid results in increased expression of mRNA:
- NOS3 (PMID 15740983)

Interactions in context:
- Vanillic Acid inhibits the reaction [INS protein results in increased phosphorylation of ACACA protein] (PMID 36764371)
- Vanillic Acid inhibits the reaction [INS protein results in decreased phosphorylation of AKT1 protein] (PMID 36764371)
- Vanillic Acid inhibits the reaction [INS protein results in decreased expression of ATP6 protein] (PMID 36764371)
- Vanillic Acid inhibits the reaction [INS protein results in decreased expression of BAD protein] (PMID 33651899)
- Vanillic Acid inhibits the reaction [INS protein results in increased expression of DDIT3 protein] (PMID 36764371)
- Vanillic Acid inhibits the reaction [INS protein results in increased activity of DGAT2 protein] (PMID 36764371)
- Vanillic Acid inhibits the reaction [INS protein results in increased phosphorylation of EIF2AK3 protein] (PMID 36764371)
- Vanillic Acid inhibits the reaction [INS protein results in increased phosphorylation of EIF2S1 protein] (PMID 36764371)
- Vanillic Acid inhibits the reaction [INS protein results in increased phosphorylation of ERN1 protein] (PMID 36764371)
- Vanillic Acid inhibits the reaction [INS protein results in increased expression of FASN protein] (PMID 36764371)
- Vanillic Acid inhibits the reaction [INS protein results in decreased expression of FGF21 protein] (PMID 36764371)
- Vanillic Acid inhibits the reaction [INS protein results in increased expression of G6PC1 protein] (PMID 33651899)
- Vanillic Acid inhibits the reaction [INS protein results in decreased activity of GCK protein] (PMID 33651899)
- Vanillic Acid inhibits the reaction [INS protein results in decreased expression of GCK protein] (PMID 33651899)
- Vanillic Acid inhibits the reaction [INS protein results in increased expression of GCKR protein] (PMID 33651899)
- Vanillic Acid inhibits the reaction [INS protein results in increased expression of GSK3B protein] (PMID 33651899)
- Vanillic Acid inhibits the reaction [INS protein results in decreased expression of GYS1 protein] (PMID 33651899)
- Vanillic Acid inhibits the reaction [INS protein results in increased expression of HSPA5 protein] (PMID 36764371)
- Vanillic Acid inhibits the reaction [INS protein results in decreased expression of HSPA9 protein] (PMID 36764371)
- Vanillic Acid inhibits the reaction [INS protein results in decreased expression of IDE protein] (PMID 36764371)
- Vanillic Acid affects the reaction [INS protein results in increased expression of PRKCB protein] (PMID 36764371)
- Vanillic Acid inhibits the reaction [INS protein results in decreased expression of IRS2 protein] (PMID 36764371)
- Vanillic Acid inhibits the reaction [INS protein results in decreased expression of MFN2 protein] (PMID 36764371)
- Vanillic Acid inhibits the reaction [INS protein results in decreased expression of SLC2A2 protein] (PMID 36764371)
- Vanillic Acid inhibits the reaction [INS protein results in decreased uptake of 2-(N-(7-nitrobenz-2-oxa-1,3-diazol-4-yl)amino)-2-deoxyglucose] (PMID 36764371)
- Vanillic Acid inhibits the reaction [INS protein results in increased expression of IRS1 protein] (PMID 36764371)
- Vanillic Acid inhibits the reaction [INS protein results in increased expression of ITPR1 protein] (PMID 36764371)
- Vanillic Acid inhibits the reaction [INS protein results in increased expression of MAPK8 protein] (PMID 36764371)
- Vanillic Acid inhibits the reaction [INS protein results in increased expression of PPARG protein] (PMID 36764371)
- Vanillic Acid inhibits the reaction [INS protein results in increased expression of SCD protein] (PMID 36764371)
- Vanillic Acid inhibits the reaction [INS protein results in increased expression of SREBF1 protein] (PMID 36764371)
- Vanillic Acid inhibits the reaction [INS protein results in increased expression of XBP1 protein] (PMID 36764371)
- UGT1A10 protein results in increased glucuronidation of Vanillic Acid (PMID 15117964)
- UGT1A3 protein results in increased glucuronidation of Vanillic Acid (PMID 15117964)
- UGT1A7 protein results in increased glucuronidation of Vanillic Acid (PMID 15117964)
- UGT1A8 protein results in increased glucuronidation of Vanillic Acid (PMID 15117964)

Effects on cell and tissue processes:
- Vanillic Acid inhibits the reaction [[INS protein affects cellular calcium ion homeostasis] which results in increased abundance of Calcium], in Hep G2 Cells, Intracellular Space (PMID 36764371)
- Vanillic Acid inhibits the reaction [[INS protein affects glycogen metabolic process] which results in decreased abundance of Glycogen], in Hep G2 Cells (PMID 33651899)
- Vanillic Acid inhibits the reaction [INS protein results in increased lipid droplet formation], in Hep G2 Cells (PMID 36764371)
- Vanillic Acid inhibits the reaction [INS protein affects mitochondrion organization], in Hep G2 Cells, Mitochondria (PMID 36764371)
- Vanillic Acid inhibits the reaction [INS protein results in increased protein oxidation], in Hep G2 Cells (PMID 36764371)
- Vanillic Acid inhibits the reaction [[INS protein results in increased triglyceride metabolic process] which results in increased abundance of Triglycerides], in Hep G2 Cells (PMID 36764371)
